EC 3.4.21.4: trypsin (BRENDA) (part 2 of 19)
Reaction: preferential cleavage: Arg-/-, Lys-/-

Protein (continued):
- further papers [Stefanov 2009, Yaghmaei 2009, Wu 2009b, Itabashi 2008, Pilpel 2008, Yang 2009, Ramos 2008, Amorim 2008, Taie 2008, Ramos 2010, Swanson 2008, Ohshima 2008, Nicoli 2009, Tubio 2009, Inoue 2008, Muhlia-Almazan 2008, Kowalik-Jankowska 2008, Jung 2008, Page 2008, Sun 2008, Brzozowski 2008, Bania 2008, Kalli 2008, Kiser 2009, Petritis 2009]
- further papers [Demaude 2009, Nobuoka 2009, Sha 2009, McEuen 2008, Zhang 2009, Koistinen 2009, Chaudhary 2008, Christy 2009, Hernandez-Nistal 2009, Zhang 2008b, Islam 2008, Kim 2009b, Tsujimura 2008, Liu 2009, Mattson 2008, Larsen 2008, Wee 2008, Carr 2009, Tomar 2009, Macedo 2010, Marcuschi 2010, Fang 2010a, Appavou 2009, Iyaguchi 2010, Gaber 2009]
- further papers [Noguchi 2009, Stefansson 2010, Qi 2010, Kanno 2009, Barkia 2009, Balti 2009, Fuchise 2009, Jellouli 2009, Guerrero-Beltran 2009, Khantaphant 2010, Klomklao 2009, Bougatef 2010, Fang 2010b, Pereira 2009, Hashemi 2010, Wati 2010, Avanzo 2009, Garcia Boy 2009, SantAnna 2009, Prasad 2010, Lahti 2009, Oliveira 2009, Darani 2009, Kim 2010, Uesugi 2011]
- further papers [Fuchise 2010, Cai 2011, Galaviz 2012, Wahlgren 2011, De 2010, Kwong 2010, Gardner 2013, Atacan 2015, Bhagwat 2014, Unajak 2012, Villalba-Villalba 2013, Khangembam 2015, Lacerda 2014, Wang 2014, Haerteis 2014, Valdez-Melchor 2013, Mao 2013, Rajapakse 2014]
- Atlantic bonito; Sarda sarda [Klomklao 2007]
- Mexican bean weevil; Zabrotes subfasciatus [Magalhaes 2007]
- a anionic and a cationic trypsin; Canis lupus familiaris [Ohlsson 1973]
- alpha-trypsin and beta-trypsin; Bos taurus [Wu 1982]
- calf; Bos taurus [Torbica 2010]
- chum salmon; Oncorhynchus keta [Toyota 2007]
- commercial preparation; Sus scrofa [Wu 2004, Lindstad 2005, Kang 2005]
- commercial preparation, modified by supplier using reductive methylation and N-tosyl-Phe chloromethylketone treatment; Sus scrofa [Finehout 2005]
- diamondback moth; Plutella xylostella [Yang 2009]
- insecticide-resistant and -susceptible strains, serine proteinases with trypsin-like activity; Sitophilus zeamais [Silva 2010]
- isoform EFE-b; Eisenia fetida [Wang 2005]
- isoform TR-P; Pleurogrammus azonus [Kishimura 2006]
- isoform TR-S; Sardinops melanostictus [Kishimura 2006]
- isoform beta-trypsin; Bos taurus [Zablotna 2004]
- isoform trypsin-2; Homo sapiens [Stenman 2005]
- isoforms A,B,C; Penaeus vannamei [Sainz 2004]
- isozymes trypsin-1, -2, -C and -3; Homo sapiens [Wu 2010]
- pancreatic isoforms cationic trypsin, anionic trypsin, and mesotrypsin; Homo sapiens [Grishina 2005]
- recombinant enzyme; Gadus morhua [Jonsdottir 2004]
- red palm weevil; Rhynchophorus ferrugineus [Muhlia-Almazan 2008]
- sharpsnout sea bream; Diplodus puntazzo [Kamaci 2010]
- sugar cane stalk borer; Diatraea saccharalis [Botelho-Junior 2008]
- trypsin isozymes A, B and C; Sardinella aurita [Ben Khaled 2011]
- type IX, commercial preparation; Sus scrofa [Benureau 2005]
- walleye pollock; Gadus chalcogrammus [Kishimura 2007]
- yellowfin tuna; Thunnus albacares [Klomklao 2006b]
- AAEL007818 (P29786); Aedes aegypti [Muhlia-Almazan 2008]
- B3IYE4; Pleurogrammus azonus [Kanno 2011a]
- G3LUK8; Channa argus [Zhou 2012]
- G9JKF3; Epinephelus coioides [Liu 2011]
- O76498 (Sugarcane rootstalk borer weevil); Diaprepes abbreviatus [Muhlia-Almazan 2008]
- P00761; Sus scrofa [Transue 2004, Meng 2013, Mugita 2017]
- P24664; Saccharopolyspora erythraea [Blankenship 2014]
- P35045 (tobacco hornworm moth); Manduca sexta [Muhlia-Almazan 2008]
- P35049; Fusarium oxysporum [Rypniewski 2001, Schmidt 2003]
- PRSS1 (P00760); Bos taurus [Zhu 1998, Leiros 2001, Hijikata-Okunomiya 2000, Ma 2005, Liebschner 2013]
- Q16TL8; Aedes aegypti [Venancio 2009]
- Q54137 (trypsin-like protease; synonym Saccharopolyspora erythraea); Saccharopolyspora erythraea [Kiser 2009]
- Q7YSS9 (putative trypsin); Lepeophtheirus salmonis [Muhlia-Almazan 2008]
- Q8AV11; Oncorhynchus keta [Toyota 2002]
- Q8WR10; Paralithodes camtschaticus [Bhagwat 2014]
- Q9NB82 (Q9NB82: HzTrypsin-C; Q9NB82: HzTrypsin-S); Helicoverpa zea [Volpicella 2003]
- Q9TY16 (fragment; formerly Penaeus vannamei); Penaeus vannamei [Muhlia-Almazan 2008]
- sprT (P00775); Streptomyces griseus [Page 2003, Page 2006]
- sprT (P00775) (precursor); Streptomyces griseus [Stosova 2008]
- Ssp1 (O76519), Ssp2 (O76520); Stomoxys calcitrans [Muhlia-Almazan 2008]
- tryp (C4TP29); Gadus chalcogrammus [Kanno 2011b]
- tryp (D0G7G2); Boreogadus saida [Kanno 2011b]

References:
[Ohlsson 1973] Ohlsson, K.; Tegner, H. Anionic and cationic dog trypsin. Isolation and partial characterization (1973), Biochim. Biophys. Acta, 317, 328-337.
[Zhu 1998] Zhu, G.; Huang, Q.; Qian, M.; Jia, Y.; Tang, Y. X-ray studies on two forms of bovine beta-trypsin crystals in neat cyclohexane (1998), Biochim. Biophys. Acta, 1429, 142-150.
[Wu 1982] Wu, H.L.; Kundrot, C.; Bender, M.L. The denaturation of trypsin (1982), Biochem. Biophys. Res. Commun., 107, 742-745.
[Leiros 2001] Leiros, H.K.; McSweeney, S.M.; Smalas, A.O. Atomic resolution structures of trypsin provide insight into structural radiation damage (2001), Acta Crystallogr. Sect. D, 57, 488-497.
[Rypniewski 2001] Rypniewski, W.R.; Ostergaard, P.R.; Norregaard-Madsen, M.; Dauter, M.; Wilson, K.S. Fusarium oxysporum trypsin at atomic resolution at 100 and 283 K: a study of ligand binding (2001), Acta Crystallogr. Sect. D, 57, 8-19.
[Page 2003] Page, M.J.; Wong, S.L.; Hewitt, J.; Strynadka, N.C.; MacGillivray, R.T. Engineering the primary substrate specificity of Streptomyces griseus trypsin (2003), Biochemistry, 42, 9060-9066.
[Transue 2004] Transue, T.R.; Krahn, J.M.; Gabel, S.A.; DeRose, E.F.; London, R.E. X-ray and NMR characterization of covalent complexes of trypsin, borate, and alcohols (2004), Biochemistry, 43, 2829-2839.
[Volpicella 2003] Volpicella, M.; Ceci, L.R.; Cordewener, J.; America, T.; Gallerani, R.; Bode, W.; Jongsma, M.A.; Beekwilder, J. Properties of purified gut trypsin from Helicoverpa zea, adapted to proteinase inhibitors (2003), Eur. J. Biochem., 270, 10-19.
[Hijikata-Okunomiya 2000] Hijikata-Okunomiya, A.; Tamao, Y.; Kikumoto, R.; Okamoto, S. Selective inhibition of trypsin by (2R,4R)-4-phenyl-1-[Nalpha-(7-methoxy-2-naphthalenesulfonyl)-L-arginyl]-2-piperidinecarboxylic acid (2000), J. Biol. Chem., 275, 18995-18999.
[Schmidt 2003] Schmidt, A.; Jelsch, C.; Ostergaard, P.; Rypniewski, W.; Lamzin, V.S. Trypsin revisited: crystallography AT (SUB) atomic resolution and quantum chemistry revealing details of catalysis (2003), J. Biol. Chem., 278, 43357-43362.
[Toyota 2002] Toyota, E.; Ng, K.K.; Kuninaga, S.; Sekizaki, H.; Itoh, K.; Tanizawa, K.; James, M.N. Crystal structure and nucleotide sequence of an anionic trypsin from chum salmon (Oncorhynchus keta) in comparison with Atlantic salmon (Salmo salar) and bovine trypsin (2002), J. Mol. Biol., 324, 391-397.
[Stenman 2005] Stenman, M.; Ainola, M.; Valmu, L.; Bjartell, A.; Ma, G.; Stenman, U.H.; Sorsa, T.; Luukkainen, R.; Konttinen, Y.T. Trypsin-2 degrades human type II collagen and is expressed and activated in mesenchymally transformed rheumatoid arthritis synovitis tissue (2005), Am. J. Pathol., 167, 1119-1124.
[Wu 2004] Wu, J.; Liu, F.; Nilsson, A.; Duan, R.D. Pancreatic trypsin cleaves intestinal alkaline sphingomyelinase from mucosa and enhances the sphingomyelinase activity (2004), Am. J. Physiol. Gastrointest. Liver Physiol., 287, G967-G973.
[Zablotna 2004] Zablotna, E.; Dysasz, H.; Lesner, A.; Jaskiewicz, A.; Kazmierczak, K.; Miecznikowska, H.; Rolka, K. A simple method for selection of trypsin chromogenic substrates using combinatorial chemistry approach (2004), Biochem. Biophys. Res. Commun., 319, 185-188.
[Page 2006] Page, M.J.; Bleackley, M.R.; Wong, S.; MacGillivray, R.T.; Di Cera, E. Conversion of trypsin into a Na(+)-activated enzyme (2006), Biochemistry, 45, 2987-2993.
[Ma 2005] Ma, W.; Tang, C.; Lai, L. Specificity of trypsin and chymotrypsin: loop-motion-controlled dynamic correlation as a determinant (2005), Biophys. J., 89, 1183-1193.
[Grishina 2005] Grishina, Z.; Ostrowska, E.; Halangk, W.; Sahin-Toth, M.; Reiser, G. Activity of recombinant trypsin isoforms on human proteinase-activated receptors (PAR): mesotrypsin cannot activate epithelial PAR-1, -2, but weakly activates brain PAR-1 (2005), Br. J. Pharmacol., 146, 990-999.
[Sainz 2004] Sainz, J.C.; Garcia-Carreno, F.L.; Hernandez-Cortes, P. Penaeus vannamei isotrypsins: purification and characterization (2004), Comp. Biochem. Physiol. B, 138B, 155-162.
[Kishimura 2006] Kishimura, H.; Hayashi, K.; Miyashita, Y.; Nonami, Y. Characteristics of trypsins from the viscera of true sardine (Sardinops melanostictus) and the pyloric ceca of arabesque greenling (Pleuroprammus azonus) (2006), Food Chem., 97, 65-70.
[Benureau 2005] Benureau, Y.; Huet, J.C.; Charpilienne, A.; Poncet, D.; Cohen, J. Trypsin is associated with the rotavirus capsid and is activated by solubilization of outer capsid proteins (2005), J. Gen. Virol., 86, 3143-3151.
[Wang 2005] Wang, F.; Wang, C.; Li, M.; Zhang, J.P.; Gui, L.L.; An, X.M.; Chang, W.R. Crystal structure of earthworm fibrinolytic enzyme component B: a novel, glycosylated two-chained trypsin (2005), J. Mol. Biol., 348, 671-685.
[Lindstad 2005] Lindstad, R.I.; Sylte, I.; Mikalsen, S.O.; Seglen, P.O.; Berg, E.; Winberg, J.O. Pancreatic trypsin activates human promatrix metalloproteinase-2 (2005), J. Mol. Biol., 350, 682-698.
[Kang 2005] Kang, K.; Kan, C.; Yeung, A.; Liu, D. The properties of covalently immobilized trypsin on soap-free P(MMA-EA-AA) latex particles (2005), Macromol. Biosci., 5, 344-351.
[Jonsdottir 2004] Jonsdottir, G.; Bjarnason, J.B.; Gudmundsdottir, A. Recombinant cold-adapted trypsin I from Atlantic cod - expression, purification, and identification (2004), Protein Expr. Purif., 33, 110-122.
[Finehout 2005] Finehout, E.J.; Cantor, J.R.; Lee, K.H. Kinetic characterization of sequencing grade modified trypsin (2005), Proteomics, 5, 2319-2321.
[Stosova 2008] Stosova, T.; Sebela, M.; Rehulka, P.; Sedo, O.; Havlis, J.; Zdrahal, Z. Evaluation of the possible proteomic application of trypsin from Streptomyces griseus (2008), Anal. Biochem., 376, 94-102.
[Magalhaes 2007] Magalhaes, C.P.; Fragoso, R.R.; Souza, D.S.; Barbosa, A.E.; Silva, C.P.; Finardi-Filho, F.; da Silva, M.C.; Rocha, T.L.; Franco, O.L.; Grossi-de-Sa, M.F. Molecular and structural characterization of a trypsin highly expressed in larval stage of Zabrotes subfasciatus (2007), Arch. Insect Biochem. Physiol., 66, 169-182.
[Toyota 2007] Toyota, E.; Iyaguchi, D.; Sekizaki, H.; Itoh, K.; Tanizawa, K. Kinetic properties of three isoforms of trypsin isolated from the pyloric caeca of chum salmon (Oncorhynchus keta) (2007), Biol. Pharm. Bull., 30, 1648-1652.
[Klomklao 2006b] Klomklao, S.; Benjakul, S.; Visessanguan, W.; Kishimura, H.; Simpson, B.K.; Saeki, H. Trypsins from yellowfin tuna (Thunnus albacores) spleen: purification and characterization (2006), Comp. Biochem. Physiol. B Biochem. Mol. Biol., 144, 47-56.
[Kishimura 2007] Kishimura, H.; Klomklao, S.; Benjakul, S.; Chun, B. Characteristics of trypsin from the pyloric ceca of walleye pollock (Theragra chalcogramma) (2007), Food Chem., 106, 194-199.
[Klomklao 2007] Klomklao, S.; Benjakul, S.; Visessanguan, W.; Kishimura, H.; Simpson, B.K. 29 kDa trypsin from the pyloric ceca of Atlantic bonito (Sarda sarda): recovery and characterization (2007), J. Agric. Food Chem., 55, 4548-4553.
[Stefanov 2009] Stefanov, E.K.; Ferrage, J.M.; Parchim, N.F.; Lee, C.E.; Reginelli, A.D.; Tache, M.; Anderson, R.A. Modification of the zone of polarizing activity signal by trypsin (2009), Dev. Growth Differ., 51, 123-133.
[Yaghmaei 2009] Yaghmaei, M.; Hashemi, M.; Shikhzadeh, A.; Mokhtari, M.; Niazi, A.; Ghavami, S. Serum trypsin inhibitory capacity in normal pregnancy and gestational diabetes mellitus (2009), Diabetes Res. Clin. Pract., 84, 201-204.
[Wu 2009b] Wu, Y.J.; Ling, Q.; Zhou, X.H.; Wang, Y.; Xie, H.Y.; Yu, J.R.; Zheng, S.S. Urinary trypsin inhibitor attenuates hepatic ischemia-reperfusion injury by reducing nuclear factor-kappa B activation (2009), HBPD INT, 8, 53-58.
[Itabashi 2008] Itabashi, K.; Furuta, K.; Takahashi, T.; Ito, Y.; Katagiri, H.; Sato, K.; Kakita, A.; Watanabe, M. Urinary trypsin inhibitor improves viability of the liver in brain-dead rats (2008), Hepatogastroenterology, 55, 568-573.
[Pilpel 2008] Pilpel, N.; Nezer, I.; Applebaum, S.W.; Heifetz, Y. Mating-increases trypsin in female Drosophila hemolymph (2008), Insect Biochem. Mol. Biol., 38, 320-330.
[Yang 2009] Yang, L.; Fang, Z.; Dicke, M.; van Loon, J.J.; Jongsma, M.A. The diamondback moth, Plutella xylostella, specifically inactivates Mustard Trypsin Inhibitor 2 (MTI2) to overcome host plant defence (2009), Insect Biochem. Mol. Biol., 39, 55-61.
[Venancio 2009] Venancio, T.M.; Cristofoletti, P.T.; Ferreira, C.; Verjovski-Almeida, S.; Terra, W.R. The Aedes aegypti larval transcriptome: a comparative perspective with emphasis on trypsins and the domain structure of peritrophins (2009), Insect Mol. Biol., 18, 33-44.
[Ramos 2008] Ramos, V.d.a..S.; Silva, G.d.e..S.; Freire, M.G.; Machado, O.L.; Parra, J.R.; Macedo, M.L. Purification and characterization of a trypsin inhibitor from Plathymenia foliolosa seeds (2008), J. Agric. Food Chem., 56, 11348-11355.
[Amorim 2008] Amorim, T.M.; Macedo, L.L.; Uchoa, A.F.; Oliveira, A.S.; Pitanga, J.C.; Macedo, F.P.; Santos, E.A.; de Sales, M.P. Proteolytic digestive enzymes and peritrophic membranes during the development of Plodia interpunctella (Lepidoptera: Piralidae): targets for the action of soybean trypsin inhibitor (SBTI) and chitin-binding vicilin (EvV) (2008), J. Agric. Food Chem., 56, 7738-7745.
[Botelho-Junior 2008] Botelho-Junior, S.; Siqueira-Junior, C.L.; Jardim, B.C.; Machado, O.L.; Neves-Ferreira, A.G.; Perales, J.; Jacinto, T. Trypsin inhibitors in passion fruit (Passiflora f. edulis flavicarpa) leaves: accumulation in response to methyl jasmonate, mechanical wounding, and herbivory (2008), J. Agric. Food Chem., 56, 9404-9409.
[Taie 2008] Taie, S.; Ueki, M.; Chujo, K.; Asaga, T.; Iwanaga, Y.; Ono, J.; Maekawa, N. Urinary trypsin inhibitor ameliorates renal tissue oxygenation after ischemic reperfusion in rats (2008), J. Anesth., 22, 149-154.
[Ramos 2010] Ramos, J.J.; Loste, A.; Ferrer, L.M.; Fernandez, A.; Castro, N.; Ortin, A.; Verde, M.T.; Argueello, A.; Figueras, L. Effect of addition of soybean trypsin inhibitor to colostrum on immunological status in goat kids (2010), J. Anim. Physiol. Anim. Nutr. (Berl.), 94, 93-98.
[Swanson 2008] Swanson, K.C.; Kelly, N.; Salim, H.; Wang, Y.J.; Holligan, S.; Fan, M.Z.; McBride, B.W. Pancreatic mass, cellularity, and alpha-amylase and trypsin activity in feedlot steers fed diets differing in crude protein concentration (2008), J. Anim. Sci., 86, 909-915.
[Ohshima 2008] Ohshima, Y.; Suzuki, Y.; Nakatani, A.; Nohara, D. Refolding of fully reduced bovine pancreatic trypsin (2008), J. Biosci. Bioeng., 106, 345-349.
[Nicoli 2009] Nicoli, R.; Rudaz, S.; Stella, C.; Veuthey, J.L. Trypsin immobilization on an ethylenediamine-based monolithic minidisk for rapid on-line peptide mass fingerprinting studies (2009), J. Chromatogr. A, 1216, 2695-2699.
[Tubio 2009] Tubio, G.; Pico, G.A.; Nerli, B.B. Extraction of trypsin from bovine pancreas by applying polyethyleneglycol/sodium citrate aqueous two-phase systems (2009), J. Chromatogr. B, 877, 115-120.
[Inoue 2008] Inoue, K.; Takano, H.; Yanagisawa, R.; Yoshikawa, T. Protective effects of urinary trypsin inhibitor on systemic inflammatory response induced by lipopolysaccharide (2008), J. Clin. Biochem. Nutr., 43, 139-142.
[Muhlia-Almazan 2008] Muhlia-Almazan, A.; Sanchez-Paz, A.; Garcia-Carreno, F.L. Invertebrate trypsins: a review (2008), J. Comp. Physiol. B, 178, 655-672.
[Kowalik-Jankowska 2008] Kowalik-Jankowska, T.; Biega, L.; Kuczer, M.; Konopi?ska, D. Copper(II) complexes of Neobelliera bullata Trypsin Modulating Oostatic Factor and its analogues (2008), J. Inorg. Biochem., 102, 1615-1622.
[Jung 2008] Jung, H.J.; Jeong, K.S.; Lee, D.G. Effective antibacterial action of tat (47-58) by increased uptake into bacterial cells in the presence of trypsin (2008), J. Microbiol. Biotechnol., 18, 990-996.
[Page 2008] Page, M.J.; Carrell, C.J.; Di Cera, E. Engineering protein allostery: 1.05 A resolution structure and enzymatic properties of a Na+-activated trypsin (2008), J. Mol. Biol., 378, 666-672.
[Sun 2008] Sun, Y.; Chen, M.Y.; Zhao, C.; An, K.N.; Amadio, P.C. The effect of hyaluronidase, phospholipase, lipid solvent and trypsin on the lubrication of canine flexor digitorum profundus tendon (2008), J. Orthop. Res., 26, 1225-1229.
[Brzozowski 2008] Brzozowski, K.; Majewski, R.; Jaskiewicz, A.; Legowska, A.; Klaudel, L.; Rodziewicz-Motowidlo, S.; Rolka, K. Conformational studies of [Abu(3, 11)]-SFTI-1, an analogue of the trypsin inhibitor isolated from sunflower seeds (2008), J. Pept. Sci., 14, 911-916.
[Bania 2008] Bania, J.; Kubiak, A.; Wojtachnio, K.; Polanowski, A. Pancreatic secretory trypsin inhibitor acts as an effective inhibitor of cysteine proteinases gingipains from Porphyromonas gingivalis (2008), J. Periodont. Res., 43, 232-236.
[Kalli 2008] Kalli, A.; Hakansson, K. Comparison of the electron capture dissociation fragmentation behavior of doubly and triply protonated peptides from trypsin, Glu-C, and chymotrypsin digestion (2008), J. Proteome Res., 7, 2834-2844.
[Kiser 2009] Kiser, J.Z.; Post, M.; Wang, B.; Miyagi, M. Streptomyces erythraeus trypsin for proteomics applications (2009), J. Proteome Res., 8, 1810-1817.
[Petritis 2009] Petritis, B.; Qian, W.J.; Camp, D.; Smith, R. A simple procedure for effective quenching of trypsin activity and prevention of 18O-labeling back-exchange (2009), J. Proteome Res., 8, 2157-2163.
[Demaude 2009] Demaude, J.; Leveque, M.; Chaumaz, G.; Eutamene, H.; Fioramonti, J.; Bueno, L.; Ferrier, L. Acute stress increases colonic paracellular permeability in mice through a mast cell-independent mechanism: Involvement of pancreatic trypsin (2009), Life Sci., 84, 847-852.
[Nobuoka 2009] Nobuoka, T.; Mizuguchi, T.; Oshima, H.; Shibata, T.; Kaji, S.; Nagayama, M.; Meguro, M.; Mitaka, T.; Hirata, K. Impaired liver regeneration with humoral and genetic disturbances in urinary trypsin inhibitor-deficient mice (2009), Liver Int., 29, 979-987.
[Sha 2009] Sha, H.; Ma, Q.; Jha, R.K. Trypsin is the culprit of multiple organ injury with severe acute pancreatitis (2009), Med. Hypotheses, 72, 180-182.
[McEuen 2008] McEuen, A.R.; Walls, A.F. Purification and characterization of mast cell tryptase and chymase from human tissues (2008), Methods Mol. Med., 138, 299-317.
[Zhang 2009] Zhang, B.; Wang, D.F.; Fan, Y.; Zhang, L.; Luo, Y. Affinity purification of trypsin inhibitor with anti-Aspergillus flavus activity from cultivated and wild soybean (2009), Mycopathologia, 167, 163-171.
[Koistinen 2009] Koistinen, H.; Koistinen, R.; Zhang, W.M.; Valmu, L.; Stenman, U.H. Nexin-1 inhibits the activity of human brain trypsin (2009), Neuroscience, 160, 97-102.
[Chaudhary 2008] Chaudhary, N.S.; Shee, C.; Islam, A.; Ahmad, F.; Yernool, D.; Kumar, P.; Sharma, A.K. Purification and characterization of a trypsin inhibitor from Putranjiva roxburghii seeds (2008), Phytochemistry, 69, 2120-2126.
[Christy 2009] Christy, L.A.; Arvinth, S.; Saravanakumar, M.; Kanchana, M.; Mukunthan, N.; Srikanth, J.; Thomas, G.; Subramonian, N. Engineering sugarcane cultivars with bovine pancreatic trypsin inhibitor (aprotinin) gene for protection against top borer (Scirpophaga excerptalis Walker) (2009), Plant Cell Rep., 28, 175-184.
[Hernandez-Nistal 2009] Hernandez-Nistal, J.; Martin, I.; Jimenez, T.; Dopico, B.; Labrador, E. Two cell wall Kunitz trypsin inhibitors in chickpea during seed germination and seedling growth (2009), Plant Physiol. Biochem., 47, 181-187.
[Zhang 2008b] Zhang, X.; Wang, H.; Ng, T.B. Isolation and characterization of a novel trypsin inhibitor from fresh lily bulbs (2008), Planta Med., 74, 546-550.
[Islam 2008] Islam, M.M.; Sohya, S.; Noguchi, K.; Yohda, M.; Kuroda, Y. Crystal structure of an extensively simplified variant of bovine pancreatic trypsin inhibitor in which over one-third of the residues are alanines (2008), Proc. Natl. Acad. Sci. USA, 105, 15334-15339.
[Kim 2009b] Kim, B.C.; Lopez-Ferrer, D.; Lee, S.M.; Ahn, H.K.; Nair, S.; Kim, S.H.; Kim, B.S.; Petritis, K.; Camp, D.G.; Grate, J.W.; Smith, R.D.; Koo, Y.M.; Gu, M.B.; Kim, J. Highly stable trypsin-aggregate coatings on polymer nanofibers for repeated protein digestion (2009), Proteomics, 9, 1893-1900.
[Tsujimura 2008] Tsujimura, S.; Saito, K.; Nakayamada, S.; Tanaka, Y. Bolus infusion of human urinary trypsin inhibitor improves intractable interstitial pneumonia in patients with connective tissue diseases (2008), Rheumatology, 47, 907-913.
[Liu 2009] Liu, T.; Wang, S.; Chen, G. Immobilization of trypsin on silica-coated fiberglass core in microchip for highly efficient proteolysis (2009), Talanta, 77, 1767-1773.
[Mattson 2008] Mattson, K.J.; Devlin, B.R.; Loskutoff, N.M. Comparison of a recombinant trypsin with the porcine pancreatic extract on sperm used for the in vitro production of bovine embryos (2008), Theriogenology, 69, 724-727.
[Larsen 2008] Larsen, A.K.; Seternes, O.M.; Larsen, M.; Aasmoe, L.; Bang, B. Salmon trypsin stimulates the expression of interleukin-8 via protease-activated receptor-2 (2008), Toxicol. Appl. Pharmacol., 230, 276-282.
[Wee 2008] Wee, Y.M.; Kim, S.C.; Koo, S.K.; Kim, Y.H.; Jung, E.J.; Choi, M.Y.; Park, Y.H.; Park, K.T.; Lim, D.G.; Han, D.J. Improved islet yields after purification following the novel endogenous trypsin inhibitor and histidine-tryptophan-ketoglutarate treatment in pigs (2008), Transplant. Proc., 40, 2585-2587.
[Carr 2009] Carr, M.N.; Torres, S.M.; Koch, S.N.; Reiter, L.V. Investigation of the pruritogenic effects of histamine, serotonin, tryptase, substance P and interleukin-2 in healthy dogs (2009), Vet. Dermatol., 20, 105-110.
[Tomar 2009] Tomar, S.; Patil, D.N.; Datta, M.; Tapas, S.; Preeti, S.; Chaudhary, A.; Sharma, A.K.; Tomar, S.; Kumar, P. Crystallization and preliminary X-ray diffraction analysis of the complex of Kunitz-type tamarind trypsin inhibitor and porcine pancreatic trypsin (2009), Acta Crystallogr. Sect. F, 65, 1179-1181.
[Macedo 2010] Macedo, M.L.; Durigan, R.A.; da Silva, D.S.; Marangoni, S.; Freire, M.G.; Parra, J.R. Adenanthera pavonina trypsin inhibitor retard growth of Anagasta kuehniella (Lepidoptera: Pyralidae) (2010), Arch. Insect Biochem. Physiol., 73, 213-231.
[Marcuschi 2010] Marcuschi, M.; Esposito, T.S.; Machado, M.F.; Hirata, I.Y.; Machado, M.F.; Silva, M.V.; Carvalho, L.B.; Oliveira, V.; Bezerra, R.S. Purification, characterization and substrate specificity of a trypsin from the Amazonian fish tambaqui (Colossoma macropomum) (2010), Biochem. Biophys. Res. Commun., 396, 667-673.
[Fang 2010a] Fang, E.F.; Wong, J.H.; Bah, C.S.; Lin, P.; Tsao, S.W.; Ng, T.B. Bauhinia variegata var. variegata trypsin inhibitor: from isolation to potential medicinal applications (2010), Biochem. Biophys. Res. Commun., 396, 806-811.
[Appavou 2009] Appavou, M.S.; Gibrat, G.; Bellissent-Funel, M.C. Temperature dependence on structure and dynamics of Bovine Pancreatic Trypsin Inhibitor (BPTI): a neutron scattering study (2009), Biochim. Biophys. Acta, 1794, 1398-1406.
[Wu 2010] Wu, P.; Weisell, J.; Pakkala, M.; Peraekylae, M.; Zhu, L.; Koistinen, R.; Koivunen, E.; Stenman, U.H.; Naervaenen, A.; Koistinen, H. Identification of novel peptide inhibitors for human trypsins (2010), Biol. Chem., 391, 283-293.
[Iyaguchi 2010] Iyaguchi, D.; Kawano, S.; Takada, K.; Toyota, E. Structural basis for the design of novel Schiff base metal chelate inhibitors of trypsin (2010), Bioorg. Med. Chem., 18, 2076-2080.
[Gaber 2009] Gaber, A.; Johansson, M.; Stenman, U.H.; Hotakainen, K.; Ponten, F.; Glimelius, B.; Bjartell, A.; Jirstroem, K.; Birgisson, H. High expression of tumour-associated trypsin inhibitor correlates with liver metastasis and poor prognosis in colorectal cancer (2009), Br. J. Cancer, 100, 1540-1548.
[Noguchi 2009] Noguchi, H.; Ueda, M.; Hayashi, S.; Kobayashi, N.; Okitsu, T.; Iwanaga, Y.; Nagata, H.; Liu, X.; Kamiya, H.; Levy, M.F.; Matsumoto, S. Comparison of trypsin inhibitors in preservation solution for islet isolation (2009), Cell Transplant., 18, 541-547.
[Silva 2010] Silva, L.B.; Reis, A.P.; Pereira, E.J.; Oliveira, M.G.; Guedes, R.N. Partial purification and characterization of trypsin-like proteinases from insecticide-resistant and -susceptible strains of the maize weevil, Sitophilus zeamais (2010), Comp. Biochem. Physiol. B, 155, 12-19.
[Stefansson 2010] Stefansson, B.; Helgadottir, L.; Olafsdottir, S.; Gudmundsdottir, A.; Bjarnason, J.B. Characterization of cold-adapted Atlantic cod (Gadus morhua) trypsin I--kinetic parameters, autolysis and thermal stability (2010), Comp. Biochem. Physiol. B, 155, 186-194.
[Qi 2010] Qi, R.F.; Liu, Z.X.; Xu, S.Q.; Zhang, L.; Shao, X.X.; Chi, C.W. Small peptides derived from the Lys active fragment of the mung bean trypsin inhibitor are fully active against trypsin (2010), FEBS J., 277, 224-232.
[Kanno 2009] Kanno, G.; Yamaguchi, T.; Kishimura, H.; Yamaha, E.; Saeki, H. Purification and characteristics of trypsin from masu salmon (Oncorhynchus masou) cultured in fresh-water (2009), Fish Physiol. Biochem., 36, 637-645.
[Barkia 2009] Barkia, A.; Bougatef, A.; Nasri, R.; Fetoui, E.; Balti, R.; Nasri, M. Trypsin from the viscera of Bogue (Boops boops): isolation and characterisation (2009), Fish Physiol. Biochem., 36, 893-902.
[Kamaci 2010] Kamaci, H.O.; Suzer, C.; Coban, D.; Saka, S.; Firat, K. Organogenesis of exocrine pancreas in sharpsnout sea bream (Diplodus puntazzo) larvae: characterization of trypsin expression (2010), Fish Physiol. Biochem., 36, 993-1000.
[Balti 2009] Balti, R.; Barkia, A.; Bougatef, A.; Ktari, N.; Nasri, M. A heat-stable trypsin from the hepatopancreas of the cuttlefish (Sepia officinalis): Purification and characterisation (2009), Food Chem., 113, 146-154.
[Fuchise 2009] Fuchise, T.; Kishimura, H.; Sekizaki, H.; Nonami, Y.; Kanno, G.; Klomklao, S.; Benjakul, S.; Chun, B. Purification and characteristics of trypsins from cold-zone fish, Pacific cod (Gadus macrocephalus) and saffron cod (Eleginus gracilis) (2009), Food Chem., 116, 611-616.
[Jellouli 2009] Jellouli, K.; Bougatef, A.; Daassi, D.; Balti, R.; Barkia, A.; Nasri, M. New alkaline trypsin from the intestine of Grey triggerfish (Balistes capriscus) with high activity at low temperature: purification and characterisation (2009), Food Chem., 116, 644-650.
[Guerrero-Beltran 2009] Guerrero-Beltran, J.; Estrada-Giron, Y.; Swanson, B.; Barbosa-Canovas, G. Pressure and temperature combination for inactivation of soymilk trypsin inhibitors (2009), Food Chem., 116, 676-679.
[Khantaphant 2010] Khantaphant, S.; Benjakul, S. Purification and characterization of trypsin from the pyloric caeca of brownstripe red snapper (Lutjanus vitta) (2010), Food Chem., 120, 658-664.
[Klomklao 2009] Klomklao, S.; Kishimura, H.; Benjakul, S. Trypsin from the pyloric ceca of pectoral rattail (Coryphaenoides pectoralis): purification and characterization (2009), J. Agric. Food Chem., 57, 7097-7103.
[Bougatef 2010] Bougatef, A.; Balti, R.; Nasri, R.; Jellouli, K.; Souissi, N.; Nasri, M. Biochemical properties of anionic trypsin acting at high concentration of NaCl purified from the intestine of a carnivorous fish: smooth hound (Mustelus mustelus) (2010), J. Agric. Food Chem., 58, 5763-5769.
[Torbica 2010] Torbica, A.M.; Z?ivancev, D.R.; Nikolic, Z.T.; Dordevic, V.B.; Nikolovski, B.G. Advantages of the lab-on-a-chip method in the determination of the Kunitz trypsin inhibitor in soybean varieties (2010), J. Agric. Food Chem., 58, 7980-7985.
[Fang 2010b] Fang, E.F.; Wong, J.H.; Ng, T.B. Thermostable Kunitz trypsin inhibitor with cytokine inducing, antitumor and HIV-1 reverse transcriptase inhibitory activities from Korean large black soybeans (2010), J. Biosci. Bioeng., 109, 211-217.
[Pereira 2009] Pereira, H.J.; Salgado, M.C.; Oliveira, E.B. Immobilized analogues of sunflower trypsin inhibitor-1 constitute a versatile group of affinity sorbents for selective isolation of serine proteases (2009), J. Chromatogr. B, 877, 2039-2044.
[Hashemi 2010] Hashemi, M.; Mehrabifar, H.; Daliri, M.; Ghavami, S. Adenosine deaminase activity, trypsin inhibitory capacity and total antioxidant capacity in psoriasis (2010), J. Eur. Acad. Dermatol. Venereol., 24, 329-334.
[Wati 2010] Wati, R.K.; Theppakorn, T.; Benjakul, S.; Rawdkuen, S. Trypsin inhibitor from 3 legume seeds: fractionation and proteolytic inhibition study (2010), J. Food Sci., 75, C223-C228.
[Avanzo 2009] Avanzo, P.; Sabotic, J.; Anzlovar, S.; Popovic, T.; Leonardi, A.; Pain, R.H.; Kos, J.; Brzin, J. Trypsin-specific inhibitors from the basidiomycete Clitocybe nebularis with regulatory and defensive functions (2009), Microbiology, 155, 3971-3981.
[Garcia Boy 2009] Garcia Boy, R.; Mier, W.; Nothelfer, E.M.; Altmann, A.; Eisenhut, M.; Kolmar, H.; Tomaszowski, M.; Kraemer, S.; Haberkorn, U. Sunflower trypsin inhibitor 1 derivatives as molecular scaffolds for the development of novel peptidic radiopharmaceuticals (2009), Mol. Imaging Biol., 12, 377-385.
[SantAnna 2009] SantAnna, M.; Diaz-Albiter, H.; Mubaraki, M.; Dillon, R.; Bates, P. Inhibition of trypsin expression in Lutzomyia longipalpis using RNAi enhances the survival of Leishmania (2009), Parasit. Vectors, 2, 62.
[Prasad 2010] Prasad, E.R.; Dutta-Gupta, A.; Padmasree, K. Purification and characterization of a Bowman-Birk proteinase inhibitor from the seeds of black gram (Vigna mungo) (2010), Phytochemistry, 71, 363-372.
[Lahti 2009] Lahti, J.; Silverman, A.; Cochran, J. Interrogating and predicting tolerated sequence diversity in protein folds: Application to E. elaterium trypsin inhibitor-II cystine-knot miniprotein (2009), PLoS Comput. Biol., 5, e1000499.
[Oliveira 2009] Oliveira, A.S.; Migliolo, L.; Aquino, R.O.; Ribeiro, J.K.; Macedo, L.L.; Bemquerer, M.P.; Santos, E.A.; Kiyota, S.; de Sales, M.P. Two Kunitz-type inhibitors with activity against trypsin and papain from Pithecellobium dumosum seeds: purification, characterization, and activity towards pest insect digestive enzyme (2009), Protein Pept. Lett., 16, 1526-1532.
[Darani 2009] Darani, H.Y.; Doenhoff, M.J. Anomalous immunogenic properties of serine proteases (2009), Scand. J. Immunol., 70, 384-388.
[Kim 2010] Kim, D.S.; Lee, K.J.; Kim, J.B.; Kim, S.H.; Song, J.Y.; Seo, Y.W.; Lee, B.M.; Kang, S.Y. Identification of Kunitz trypsin inhibitor mutations using SNAP markers in soybean mutant lines (2010), Theor. Appl. Genet., 121, 751-760.
[Uesugi 2011] Uesugi, Y.; Usuki, H.; Arima, J.; Iwabuchi, M.; Hatanaka, T. Molecular dissection of Streptomyces trypsin on substrate recognition (2011), Biochim. Biophys. Acta, 1814, 1295-1304.
[Fuchise 2010] Fuchise, T.; Kishimura, H.; Yang, Z.H.; Kojoma, M.; Toyota, E.; Sekizaki, H. Atlantic cod trypsin-catalyzed peptide synthesis with inverse substrates as acyl donor components (2010), Chem. Pharm. Bull., 58, 484-487.
[Cai 2011] Cai, Q.F.; Jiang, Y.K.; Zhou, L.G.; Sun, L.C.; Liu, G.M.; Osatomi, K.; Cao, M.J. Biochemical characterization of trypsins from the hepatopancreas of Japanese sea bass (Lateolabrax japonicus) (2011), Comp. Biochem. Physiol. B, 159, 183-189.
[Galaviz 2012] Galaviz, M.A.; Garcia-Ortega, A.; Gisbert, E.; Lopez, L.M.; Gasca, A.G. Expression and activity of trypsin and pepsin during larval development of the spotted rose snapper Lutjanus guttatus (2012), Comp. Biochem. Physiol. B, 161, 9-16.
[Kanno 2011a] Kanno, G.; Kishimura, H.; Ando, S.; Klomklao, S.; Nalinanon, S.; Benjakul, S.; Chun, B.; Saeki, H. Structural properties of trypsin from cold-adapted fish, arabesque greenling (Pleurogrammus azonus) (2011), Eur. Food Res. Technol., 232, 381-388.
[Kanno 2011b] Kanno, G.; Kishimura, H.; Yamamoto, J.; Ando, S.; Shimizu, T.; Benjakul, S.; Klomklao, S.; Nalinanon, S.; Chun, B.; Saeki, H. Cold-adapted structural properties of trypsins from walleye pollock (Theragra chalcogramma) and Arctic cod (Boreogadus saida) (2011), Eur. Food Res. Technol., 233, 963-972.
[Ben Khaled 2011] Ben Khaled, H.; Jellouli, K.; Souissi, N.; Ghorbel, S.; Barkia, A.; Nasri, M. Purification and characterization of three trypsin isoforms from viscera of sardinelle (Sardinella aurita) (2011), Fish Physiol. Biochem., 37, 123-133.
[Liu 2011] Liu, C.H.; Shiu, Y.L.; Hsu, J.L. Purification and characterization of trypsin from the pyloric ceca of orange-spotted grouper, Epinephelus coioides (2011), Fish Physiol. Biochem., 38, 837-848.
[Wahlgren 2011] Wahlgren, W.Y.; Pal, G.; Kardos, J.; Porrogi, P.; Szenthe, B.; Patthy, A.; Graf, L.; Katona, G. The catalytic aspartate is protonated in the Michaelis complex formed between trypsin and an in vitro evolved substrate-like inhibitor: a refined mechanism of serine protease action (2011), J. Biol. Chem., 286, 3587-3596.
[De 2010] De, D.; Chakraborty, P.D.; Bhattacharyya, D. Regulation of trypsin activity by peptide fraction of an aqueous extract of human placenta used as wound healer (2010), J. Cell. Physiol., 226, 2033-2040.
[Kwong 2010] Kwong, K.; Nassenstein, C.; de Garavilla, L.; Meeker, S.; Undem, B.J. Thrombin and trypsin directly activate vagal C-fibres in mouse lung via protease-activated receptor-1 (2010), J. Physiol., 588, 1171-1177.
[Liebschner 2013] Liebschner, D.; Dauter, M.; Brzuszkiewicz, A.; Dauter, Z. On the reproducibility of protein crystal structures: five atomic resolution structures of trypsin (2013), Acta Crystallogr. Sect. D, 69, 1447-1462.
[Blankenship 2014] Blankenship, E.; Vukoti, K.; Miyagi, M.; Lodowski, D.T. Conformational flexibility in the catalytic triad revealed by the high-resolution crystal structure of Streptomyces erythraeus trypsin in an unliganded state (2014), Acta Crystallogr. Sect. D, 70, 833-840.
[Gardner 2013] Gardner, Q.A.; Younas, H.; Akhtar, M. Studies on the regioselectivity and kinetics of the action of trypsin on proinsulin and its derivatives using mass spectrometry (2013), Biochim. Biophys. Acta, 1834, 182-190.
[Atacan 2015] Atacan, K.; Oezacar, M. Characterization and immobilization of trypsin on tannic acid modified Fe3O4 nanoparticles (2015), Colloids Surf. B Biointerfaces, 128, 227-236.
[Zhou 2012] Zhou, L.; Ruan, M.; Cai, Q.; Liu, G.; Sun, L.; Su, W.; Cao, M. Purification, characterization and cDNA cloning of a trypsin from the hepatopancreas of snakehead (Channa argus) (2012), Comp. Biochem. Physiol. B, 161, 247-254.
[Bhagwat 2014] Bhagwat, S.S.; Larsen, A.K.; Winberg, J.O.; Seternes, O.M.; Bang, B.E. Salmon and king crab trypsin stimulate interleukin-8 and matrix metalloproteinases via protease-activated receptor-2 in the skin keratinocytic HaCaT cell line (2014), Food Chem. Toxicol., 69, 303-311.
[Unajak 2012] Unajak, S.; Meesawat, P.; Paemanee, A.; Areechon, N.; Engkagul, A.; Kovitvadhi, U.; Kovitvadhi, S.; Rungruangsak-Torrissen, K.; Choowongkomon, K. Characterisation of thermostable trypsin and determination of trypsin isozymes from intestine of Nile tilapia (Oreochromis niloticus L.) (2012), Food Chem., 134, 1533-1541.
[Villalba-Villalba 2013] Villalba-Villalba, A.G.; Ramirez-Suarez, J.C.; Valenzuela-Soto, E.M.; Sanchez, G.G.; Ruiz, G.C.; Pacheco-Aguilar, R. Trypsin from viscera of vermiculated sailfin catfish, Pterygoplichthys disjunctivus, Weber, 1991: its purification and characterization (2013), Food Chem., 141, 940-945.
[Khangembam 2015] Khangembam, B.K.; Chakrabarti, R. Trypsin from the digestive system of carp Cirrhinus mrigala: purification, characterization and its potential application (2015), Food Chem., 175, 386-394.
[Lacerda 2014] Lacerda, C.D.; Teixeira, A.E.; de Oliveira, J.S.; Silva, S.F.; Vasconcelos, A.V.; Gouveia, D.G.; da Silva, A.R.; Santoro, M.M.; dos Mares-Guia, M.L.; Santos, A.M. Gamma trypsin: purification and physicochemical characterization of a novel bovine trypsin isoform (2014), Int. J. Biol. Macromol., 70, 179-186.
[Wang 2014] Wang, Y.Q.; Zhang, H.M. Effects of bisphenol S on the structures and activities of trypsin and pepsin (2014), J. Agric. Food Chem., 62, 11303-11311.
[Haerteis 2014] Haerteis, S.; Krappitz, A.; Krappitz, M.; Murphy, J.; Bertog, M.; Krueger, B.; Nacken, R.; Chung, H.; Hollenberg, M.; Knecht, W.; Bunnett, N.; Korbmacher, C. Proteolytic activation of the human epithelial sodium channel by trypsin IV and trypsin I involves distinct cleavage sites (2014), J. Biol. Chem., 289, 19067-19078.
[Valdez-Melchor 2013] Valdez-Melchor, R.; Ezquerra-Brauer, J.; Cinco-Moroyoqui, F.; Castillo-Yanez, F.; Cardenas-Lopez, J. Purification and partial characterization of trypsin from the viscera of tropical sierra (Scomberomorus Sierra) from the Gulf of California (2013), J. Food Biochem., 37, 694-701.
[Meng 2013] Meng, Y.; Yuan, Y.; Zhu, Y.; Guo, Y.; Li, M.; Wang, Z.; Pu, X.; Jiang, L. Effects of organic solvents and substrate binding on trypsin in acetonitrile and hexane media (2013), J. Mol. Model., 19, 3749-3766.
[Mao 2013] Mao, Y.; Kunapuli, S.P. Trypsin causes platelet activation independently of known protease-activated receptors (2013), Thromb. Haemost., 110, 1241-1249.
[Rajapakse 2014] Rajapakse, S.; Ogiwara, K.; Takahashi, T. Characterization and expression of trypsinogen and trypsin in medaka testis (2014), Zool. Sci., 31, 840-848.
[Mugita 2017] Mugita, N.; Nambu, T.; Takahashi, K.; Wang, P.L.; Komasa, Y. Proteases, actinidin, papain and trypsin reduce oral biofilm on the tongue in elderly subjects and in vitro (2017), Arch. Oral Biol., 82, 233-240 .